Cotargeting Nav1
Inhibiting Nav1.8 for pain: Lessons from patients and from neurons. Stephen G. Waxman, et al. Proc Natl Acad Sci U S A. 2025 Jun 23;122(26). PMC12232689, F1

Cotargeting Nav1.8 along with other ion channels might yield more robust therapeutic effect. (A) Shown is a simplified diagram of the acute pain pathway. DRG neurons (pink), spinal neurons sending pain signals rostrally (dark blue), and thalamic neurons (maroon) send signals to the cortex. (B) Pain signals originating at distal axons of nociceptive DRG neurons (Left, pink) are transmitted in the form of APs (Top panel, black trace). Blocking Nav1.8 channels (Bottom panel) results in partial inhibition of AP firing (Top panel, blue trace) and reduction in pain intensity. Cotargeting other channels along with Nav1.8 might enhance the attenuation of pain signaling (Top panel, green trace) yielding more robust therapeutic outcome

Text mining of the figure suggests these Homo sapiens genes: BRD2, SCN10A, SCN9A, KCNQ2, KCNQ3
